RNF123 (ring finger protein 123)
Signalling relations curated in SPIKE. Organism: Homo sapiens.

- Interacts with: UBAC1 (IP) [PMID 17353931]; SMAD9 (Y2H) [PMID 15231748]; SMAD2 (Y2H) [PMID 15231748]